SynGO synapse annotation of Arpc2
GO-CAM causal activity model. Organism: Mus musculus.
Rationale: Figure 3: immunogold EM imaging of ArpC2 (aka. Arp2/3) in mouse CA1 hippocampus showed localization to synaptic vesicle membranes and pre/postsynapse (distant from the plasma membrane and release sites). "ArpC2 was concentrated in dendritic spines approximately 200 nm below the PSD (Figure 3F). However, a fraction of gold particles (~27%) localized to presynaptic terminals with a consistent and specific distribution. ArpC2 was overlapping with synaptic vesicles, but it also localized to the presynaptic area beyond the synaptic vesicle cluster, away from the active zone (mean distance ± SD, 298 ± 159 nm for ArpC2, and 173 ± 129 nm for synaptic vesicles). Very little immunolabeling was observed when the primary antibody was omitted as a negative control. In the few synapses that did have staining (<1%), there was diffuse non-specific signal across the synapse (Figure 3-figure supplement 1D-E). Taken together, the overlapping distributions of Rac1 and Arp2/3 at synaptic vesicles suggest a potential common presynaptic function related to synaptic vesicle modulation.". Experimental description: Results, Figure 3 legend: "Representative pre-embedding immunogold-labeled electron micrographs from 5- to 6-month-old mice in hippocampal CA1 for (C) Rac1 and (D) ArpC2." Antibody Anti-ArpC2 (rabbit polyclonal) MilliporeSigma Cat# 07-227; RRID:AB_310447
Gene products: Arpc2

Annotated activities:
1. activity of Arpc2 [PMID 34269176]
   occurs in: postsynapse (part of hippocampal formation) [PMID 34269176]